Caption: Schematic representation of the distribution of substrate over biomass, glycerol, ethanol and CO2 in anaerobically growing S. cerevisiae. NADH/NAD+ redox-cofactor coupling and use of ATP for sugar phosphorylation, biomass formation and maintenance are indicated by dotted and dashed arrows, respectively. Glucose, fructose and (after hydrolysis) sucrose are converted into pyruvate via the Emden-Meyerhoff glycolysis, yielding 2 NADH and 2 ATP per glucose equivalent. ATP is used for cellular maintenance and synthesis of biomass (growth). NADH is primarily re-oxidized via alcoholic fermentation, but a surplus of NADH formed during biomass synthesis is re-oxidized via the production of glycerol.
Paper: Pathway engineering strategies for improved product yield in yeast-based industrial ethanol production. Aafke C.A. van Aalst, et al. Synth Syst Biotechnol. 2022 Mar;7(1):554-566. PMC8792080, F1
Pathway figure: Pathway engineering strategies for improved product yield in yeast-based industrial ethanol production
